# MAF1
Type: protein
Organism: Homo sapiens
Identifier: Q9H063
Protein name: Repressor of RNA polymerase III transcription MAF1 homolog

Curated causal relations that act on it:
- MTOR (Serine/threonine-protein kinase mTOR) down-regulates MAF1 by phosphorylation at Ser75 (SPSRLSKsQGGEEEG), Ser60 (PHVLEALsPPQTSGL), Ser68 (PPQTSGLsPSRLSKS); acting in mTORC1.
  Evidence (PMID 20516213; Homo sapiens): The protein is phosphorylated mainly on residues s60, s68, and s75, and this inhibits its pol iii repression function. The responsible kinase is mtorc1, which phosphorylates maf1 directly.
  Evidence (PMID 20543138; Homo sapiens, HeLa cell): Maf1, a repressor that binds and inhibits pol iii, is phosphorylated in a mtor-dependent manner both in vitro and in vivo at serine 75
  Evidence (PMID 20233713; Homo sapiens): Employing an mtor active-site inhibitor wye-125132 (wye-132), we have performed quantitative phospho-proteomics and identified a ser-75-containing phosphopeptide from maf1, a known repressor of rna polymerase iii (pol iii) transcriptionmaf1 mutant proteins carrying s75a alone or with s60a, t64a, and s68a (maf1-s75a, maf1-4a) progressively enhanced basal repression of trna in actively proliferating cells and attenuated amino acid-induced trna transcription
  Evidence (PMID 20233713; Homo sapiens): The identification of maf1 as an mtor-regulated phosphoprotein implicates mtor in the broader regulatory mechanisms governing pol iii activity in cancer cells.
- mTORC1 (complex: MTOR, RPTOR, DEPTOR, AKT1S1, MLST8) down-regulates MAF1 by phosphorylation at Ser68 (PPQTSGLsPSRLSKS), Ser75 (SPSRLSKsQGGEEEG), Ser60 (PHVLEALsPPQTSGL).
  Evidence (PMID 20516213; Homo sapiens): The protein is phosphorylated mainly on residues s60, s68, and s75, and this inhibits its pol iii repression function. The responsible kinase is mtorc1, which phosphorylates maf1 directly.